The Endoplasmic Reticulum-derived Vesicle Protein, Erv14 (Erv14) Family (TC 8.A.61)
============================================================

Transporter Classification Database family. Class 8: Accessory Factors Involved in Transport; subclass 8.A: Auxiliary transport proteins.

The yeast Nha1p Na+, K+/H+ antiporter has a house-keeping role in pH and cation homeostasis, being needed to alleviate excess Na+ or K+ from the cytoplasm under high external concentrations of these cations. Erv14p, a putative cargo receptor for transmembrane proteins, is required for trafficking of Nha1p from the endoplasmic reticulum to the plasma membrane. Sensitivity to high Na+ concentrations of the erv14 mutant relevant to the intracellular mislocalization of Nha1p-GFP, together with lower Na+ efflux, indicated the involvement of this mutual association to accomplish the survival of the yeast cell upon sodium stress (Rosas-Santiago et al. 2015). This observation is supported by the protein-protein interaction between Erv14p and Nha1p detected using two assays. These and other results indicated that even though Erv14p interacts with Nha1p through their TM domains, the C-terminus is important not only for the efficient delivery of Nha1p to the plasma membrane but also for its dimerization to accomplish its role in yeast salt tolerance. Other functions of Erv14 involve regulation of export of the bud site, positioning of the axial growth site selection protein AXL2 and possibly other secretory proteins from the endoplasmic reticulum in COPII-coated vesicles. It seems to be required for the normal axial budding pattern in haploid cells (Powers and Barlowe 1998). Cornichon proteins are 139 - 180 aas in length and usually have 3 apparent, but possibly 4 TMSs with the N-terminus in the cytoplasm (Nakagawa 2019). Some have an internal duplication, thereby having 8 TMSs in a 1 + 3 + 1 + 3 TMS arrangement. These homologues function as shuttles for the export of cargo proteins from the ER of eukaryotes to the plasma membrane. TMS 1 is not cleaved off. These auxiliary subunits control the building and gating of AMPARs (TC# 1.A.10) in the brain. The cryoEM structure has been determined in complex with an AMPA receptor (Nakagawa 2019). CNIH2 and 3 are specialized for AMPARs (subunits GluA1 - 4) and do not dissociate from them (Schwenk and Fakler 2019). They slow deactivation and desensitization, prolonging the open state, enhancing the influx of Na+ and Ca2+. The other two auxilary subunits of AMPARs are the GSG1L (TC# 8.A.16.5) and the TARPs (TC# 8.A.16.2). GSG1L proteins also have 4 TMSs, but in a different arrangement. The C-terminus of the cargo receptor Erv14p affects COPII vesicle formation and cargo delivery (Lagunas-Gomez et al. 2023). AMPA-receptor regulatory proteins, germ-cell-specific gene 1-like protein, and cornichon homologs, intricately modulate AMPA receptors (Gonzalez and Jayaraman 2024).